Organism: Clostridium botulinum (strain Eklund 17B / Type B)

Sub-pathway: D-glyceraldehyde 3-phosphate and glycerone phosphate from D-glucose
Step 2 of 4: Glucose-6-phosphate isomerase, gene pgi (CLL_A0403), UniProt B2TIZ1, EC 5.3.1.9
  alpha-D-glucose 6-phosphate = beta-D-fructose 6-phosphate [RHEA:11816]
  Location: Cytoplasm
  Evidence for the pathway: by sequence model
Step 3 of 4: ATP-dependent 6-phosphofructokinase, gene pfkA (CLL_A3337), UniProt B2TQR6, EC 2.7.1.11
  beta-D-fructose 6-phosphate + ATP = beta-D-fructose 1,6-bisphosphate + ADP + H(+) [RHEA:16109]
  Cofactors: Mg(2+)
  Regulation: Allosterically activated by ADP and other diphosphonucleosides, and allosterically inhibited by phosphoenolpyruvate.
  Location: Cytoplasm
  Evidence for the pathway: by sequence model

Sub-pathway: D-glyceraldehyde 3-phosphate from glycerone phosphate
Step 1 of 1: Triosephosphate isomerase, gene tpiA (CLL_A3064), UniProt B2TPX3, EC 5.3.1.1
  D-glyceraldehyde 3-phosphate = dihydroxyacetone phosphate [RHEA:18585]
  Location: Cytoplasm
  Evidence for the pathway: by sequence model

Sub-pathway: pyruvate from D-glyceraldehyde 3-phosphate
Step 2 of 5: Phosphoglycerate kinase, gene pgk (CLL_A3065), UniProt B2TPX4, EC 2.7.2.3
  (2R)-3-phosphoglycerate + ATP = (2R)-3-phospho-glyceroyl phosphate + ADP [RHEA:14801]
  Location: Cytoplasm
  Evidence for the pathway: by sequence model
Step 4 of 5: Enolase, gene eno (CLL_A3055), UniProt B2TPW4, EC 4.2.1.11
  (2R)-2-phosphoglycerate = phosphoenolpyruvate + H2O [RHEA:10164]
  Cofactors: Mg(2+)
  Location: Cytoplasm. Secreted. Cell surface
  Function: Catalyzes the reversible conversion of 2-phosphoglycerate (2-PG) into phosphoenolpyruvate (PEP). It is essential for the degradation of carbohydrates via glycolysis.
  Evidence for the pathway: by sequence model

Pathway: glycolysis (carbohydrate degradation) in Clostridium botulinum (strain Eklund 17B / Type B).
